DNA methylation and siRNA contribute to soybean adaptation under seasonal environmental changes
Epigenetic regulation modulates seasonal temperature‐dependent growth of soybean in southern China. Yuan Fang, et al. Plant Biotechnol J. 2025 Oct;23(10). PMC12483973, F8

DNA methylation and siRNA contribute to soybean adaptation under seasonal environmental changes. Soybean plants experience significant environmental variation between South Winter (SW) and South Summer (SS), with SW characterized by shorter day length and lower temperature, and SS by longer days and higher temperature. The model illustrates the involvement of various epigenetic mechanisms in regulating soybean growth and flowering time across seasonal conditions. Circadian Clock and Gene Expression: The circadian clock plays a key role in regulating epigenetic changes through rhythmic expression of genes involved in growth and development. E2 (a key repressor of flowering) responds differently under SW and SS conditions, influencing gene expression by modulating CHG DNA methylation levels in the gene body regions. CHH Methylation and TE Regulation: Compared to SS conditions, the histone deacetylase HDA6 and RdDM pathway are activated, leading to chromatin condensation and increased CHH methylation under SW conditions. This methylation pattern represses TEs and maintains the stability of TE elements. siRNA Production and Regulation: The production of small RNAs, particularly 22‐nt siRNAs, is lower under SW conditions, which plays a central role in regulating the expression of TEs and other genes. In SS, the abundance of siRNAs is increased, indicating a shift in the regulation of transposable elements and related genes. The model suggests that CHH methylation and small RNA production are key drivers of phenotypic variation in soybean under different seasonal conditions, with SW promoting dwarfism and late flowering, and SS favouring taller growth and early flowering
